(Man)4(Ser/Thr)1 (cpd21707) in ModelSEED biochemistry

KEGG G10843

Formed in:
- GDP-mannose + (Man)3(Ser/Thr)1 <=> GDP + (Man)4(Ser/Thr)1 (rxn39943)
Consumed in:
- GDP-mannose + (Man)4(Ser/Thr)1 <=> GDP + (Man)5(Ser/Thr)1 (rxn39944)